MNXR130949: alcohol dehydrogenase

Reaction: NADH + (S)-2-Phenylpropionaldehyde + H(+) = (S)-2-Phenylpropanol + NAD(+)
Mass and charge balanced.
Compounds:
- NADH (MNXM10; chebi:57945), C21H27N7O14P2, charge -2, SMILES NC(=O)C1=CN([C@@H]2O[C@H](COP(=O)([O-])OP(=O)([O-])OC[C@H]3O[C@@H](N4C=NC5=C4N=CN=C5N)[C@H](O)[C@@H]3O)[C@@H](O)[C@H]2O)C=CC1
- (S)-2-Phenylpropionaldehyde (MNXM165363; sabiorkM:27241), C9H10O, charge 0, SMILES C[C@H](C=O)C1=CC=CC=C1
- H(+) (MNXM1; mnx:PROTON), H, charge 1, SMILES [H+]
- (S)-2-Phenylpropanol (MNXM165362; sabiorkM:27242), C9H12O, charge 0, SMILES C[C@H](CO)C1=CC=CC=C1
- NAD(+) (MNXM8; chebi:57540), C21H26N7O14P2, charge -1, SMILES NC(=O)C1=CC=C[N+]([C@@H]2O[C@H](COP(=O)([O-])OP(=O)([O-])OC[C@H]3O[C@@H](N4C=NC5=C4N=CN=C5N)[C@H](O)[C@@H]3O)[C@@H](O)[C@H]2O)=C1
EC numbers: 1.1.1.1 (alcohol dehydrogenase)

The same reaction in each source database:
- SABIO-RK 11956: NAD+ + (S)-2-Phenylpropanol = NADH + H+ + (S)-2-Phenylpropionaldehyde
